Association of the Wnt pathway with stress responses and aging
Developmental Drift and the Role of Wnt Signaling in Aging. Jan Gruber, et al. Cancers (Basel). 2016 Aug;8(8):73. PMC4999782, Figure 2

Association of the Wnt pathway with stress responses and aging. Under stress conditions ROS is produced in the mitochondria, blocking the interaction of Nrx with Dsh and releasing Nrx inhibition of Dsh. β-catenin then preferentially interacts with FoxO to activate transcription. When no oxidative stress is present Nrx binds Dsh, and -catenin returns to its normal TCF preference.

Candidate Homo sapiens genes, from OCR of the figure and alias matching: WNT2, NXN, WNT4, WNT5A, WNT16, WNT3, FOXO3, WNT6, WNT9B, FOXO4, WNT10A, WNT11, WNT2B, WNT1, WNT7A, WNT10B, WNT5B, WNT9A, WNT8B, FOXO6, WNT7B, WNT3A, WNT8A, CTNNB1, FOXO1
